2-Propanol
Homo sapiens, Comparative Toxicogenomics Database, MeSH D019840

2-Propanol results in increased expression of mRNA:
- AKR1B1, AKR1B10, AKR1C1, AKR1C3, FECH, FTL, G6PD, GCLC, GCLM, GSR, HMOX1, MAFG, ME1, NQO1, PGD, PTGR1, SRXN1, TXNRD1 (PMID 20566472)
- CBX4, CHAC1, EGR1, NR4A2, NR4A3, PRRG4, PSAT1, RNF122, SLC7A11 (PMID 37149095)

2-Propanol results in decreased expression of mRNA:
- BLID, CCL2, CXCL8, DKK1, GLIS3, KRTAP2-3, PLK2 (PMID 37149095)

2-Propanol results in increased expression of:
- LINC00622, PSMD6-AS2, RNU6-1160P, RNU6-376P (PMID 37149095)

2-Propanol results in decreased activity of protein:
- FOS, JUN (PMID 22020770)

2-Propanol results in decreased expression of:
- MIR4668, MIRLET7A2 (PMID 37149095)

2-Propanol affects the folding of protein:
- GH1 (PMID 11064379)

Interactions in context:
- ADH1A protein results in increased oxidation of 2-Propanol (PMID 21167143)
- ADH1B protein results in increased oxidation of 2-Propanol (PMID 21167143)
- ADH1C protein results in increased oxidation of 2-Propanol (PMID 21167143)
- ADH4 protein results in increased oxidation of 2-Propanol (PMID 21167143)
- ADH7 protein results in increased oxidation of 2-Propanol (PMID 21167143)
- 2-Propanol inhibits the reaction [lipopolysaccharide, Escherichia coli O111 B4 results in increased secretion of CCL2 protein] (PMID 22020770)
- 2-Propanol promotes the reaction [Acetylcholine promotes the reaction [[CHRNA2 protein binds to CHRNB4 protein] which results in increased transport of Barium]] (PMID 11821649)
- 2-Propanol inhibits the reaction [lipopolysaccharide, Escherichia coli O111 B4 affects the localization of FOS protein] (PMID 22020770)
- HADH protein results in increased metabolism of 2-Propanol (PMID 10600649)
- 2-Propanol promotes the reaction [lipopolysaccharide, Escherichia coli O111 B4 results in increased secretion of IL6 protein] (PMID 22020770)
- [Tetradecanoylphorbol Acetate co-treated with 2-Propanol] results in increased expression of and results in increased secretion of IL6 protein (PMID 24964617)
- 2-Propanol inhibits the reaction [lipopolysaccharide, Escherichia coli O111 B4 affects the localization of JUN protein] (PMID 22020770)
- 2-Propanol inhibits the reaction [lipopolysaccharide, Escherichia coli O111 B4 results in increased phosphorylation of MAPK1 protein] (PMID 22020770)
- 2-Propanol inhibits the reaction [lipopolysaccharide, Escherichia coli O111 B4 results in increased secretion of TNF protein] (PMID 22020770)

Effects on cell and tissue processes:
- 2-Propanol results in increased cell death, in Umbilical Veins, Myocytes, Smooth Muscle, Cells, Cultured (PMID 25704409)
- [Propofol affects propan-2-ol metabolic process] which results in decreased abundance of 2-Propanol, in Ovary, Cell Line, Tumor (PMID 36207479)
- [Sevoflurane affects propan-2-ol metabolic process] which results in increased abundance of 2-Propanol, in Ovary, Cell Line, Tumor (PMID 36207479)
